MIBiG BGC0000956: andrimid

Organism: Pantoea agglomerans (NCBI taxon 549)
Biosynthetic class: NRPS, Type I (release by hydrolysis); PKS, Type II
Locus: AY192157.1. Evidence linking the locus to the compound: Enzymatic assays; Heterologous expression
Annotation: completeness complete, quality questionable.

Compounds
- andrimid: C27H33N3O5, 479.2420 Da; SMILES C\C=C\C=C\C=C\C(=O)N[C@@H](CC(=O)N[C@@H](C(C)C)C(=O)[C@H]1[C@H](C)C(=O)NC1=O)C1=CC=CC=C1; bioactivity: antibacterial; database ids npatlas:NPA015339, pubchem:636857

Genes, in cluster order
- AAO39095.1: AdmA
- AAO39096.1: AdmB
- AAO39097.1: AdmC. predicted role: biosynthetic, additional; domain order PKS_KR
- AAO39098.1: AdmD. predicted role: biosynthetic; domain order PKS_KS(Iterative-KS)
- AAO39099.1: AdmE
- AAO39100.1: AdmF
- AAO39101.1: AdmG
- AAO39102.1: AdmH
- AAO39103.1: AdmI
- AAO39104.1: AdmJ. predicted role: biosynthetic, additional; domain order AMP-binding
- AAO39105.1: AdmK. predicted role: biosynthetic; domain order AMP-binding - PP-binding
- AAO39106.1: AdmL. predicted role: biosynthetic, additional; domains PF07366
- AAO39107.1: AdmM. predicted role: biosynthetic, additional; domain order PKS_KS(Trans-AT-KS) - PCP
- AAO39108.1: AdmN
- AAO39109.1: AdmO. predicted role: biosynthetic, additional; domain order PKS_KS(Trans-AT-KS) - PP-binding - Condensation_LCL
- AAO39110.1: AdmP. predicted role: biosynthetic, additional; domain order AMP-binding - PCP
- AAO39111.1: AdmQ. predicted role: transport
- AAO39112.1: AdmR. predicted role: biosynthetic, additional
- AAO39113.1: AdmS
- AAO39114.1: AdmT. predicted role: biosynthetic, additional
- AAO39115.1: AdmU

References: PMID 15066985, PMID 16910643, PMID 17653193, PMID 18652473, PMID 18768797, PMID 21561099